Reactions and enzymes of one metabolic pathway
- GDP-mannose 4,6-dehydratase (EC 4.2.1.47) [Homo sapiens GMDS; Mus musculus Gmds; Escherichia coli K-12 gmd; Arabidopsis thaliana GMD1, MUR1]: GDP-alpha-D-mannose = GDP-4-dehydro-alpha-D-rhamnose + H2O
   note: natural substrates
   ids: KEGG R00888; MetaCyc GDPMANDEHYDRA-RXN; SABIO-RK 588; BRENDA BR426
- GDP-perosamine synthase (EC 2.6.1.102): GDP-alpha-D-perosamine + 2-oxoglutarate = GDP-4-dehydro-alpha-D-rhamnose + L-glutamate
   note: natural substrates
   ids: MetaCyc RXN-8953; BRENDA BR50674
Gene names in square brackets are Swiss-Prot proteins with that EC number.

Pathway: GDP-D-perosamine biosynthesis (MetaCyc pathway; reactions matched in BKMS-react)